dolutegravir
Mus musculus, Comparative Toxicogenomics Database, MeSH C562325

Dolutegravir results in decreased expression of mRNA:
- Aldh1a2, Cdx1, Hoxb9, Meox1 (PMID 34515794)

Dolutegravir results in increased expression of mRNA:
- Cyp26a1, Fgf8, Mesp2, Mixl1 (PMID 34515794)

Effects on cell and tissue processes:
- dolutegravir results in decreased axis elongation, in Pluripotent Stem Cells, Cell Line, Tumor (PMID 34515794)
- dolutegravir results in decreased embryonic morphogenesis, in Human Embryonic Stem Cells, Cell Line (PMID 34515794)
- dolutegravir results in decreased embryonic morphogenesis, in Pluripotent Stem Cells, Cell Line, Tumor (PMID 34515794)
